An update on extra-oral bitter taste receptors
An update on extra-oral bitter taste receptors. Tuzim Kamila, et al. J Transl Med. 2021;19:440. PMC8529754, F2

Overview of the canonical TAS2R signalling pathway. Upon TAS2R activation, the G-protein gustducin dissociates and activates phopholipase Cβ2 (PLCβ2), which subsequently leads to elevation in Ca2+ from inositol-1,4,5-triphosphate (IP3)-sensitive Ca2+ stores. This in turn activates transient receptor potential cation channel subfamily M member 5 (TRPM5), alters membrane potential (depolarisation), and triggers the release of the neurotransmitter, adenosine-5'-triphosphate (ATP), via the calcium homeostasis modulator 1 CALHM1 or CALHM1/CALHM3 ion channel. All these events together contribute to a wide range of cellular response

Possible Homo sapiens genes, matched automatically to the figure's text: PLCB2, TRPM5, CALHM3, CALHM1
Possible Mus musculus genes, matched automatically to the figure's text: Plcb2, Trpm5, Calhm3, Calhm1
